The Catenin (Catenin) Family (TC 8.A.160)

Transporter Classification Database family. Class 8: Accessory Factors Involved in Transport; subclass 8.A: Auxiliary transport proteins.

The Catenin (Catenin) Family

Catenin δ-1 is a key regulator of cell-cell adhesion that associates with and regulates the cell adhesion properties of C-, E- and N-cadherins, being critical for their surface stability (Davis et al. 2003, Ishiyama et al. 2010). Beside cell-cell adhesion, it regulates gene transcription through several transcription factors including ZBTB33/Kaiso2 and GLIS2, and the activity of Rho family GTPases and downstream cytoskeletal dynamics (Daniel and Reynolds 1999, Ishiyama et al. 2010). It is implicated in both cell transformation by SRC and ligand-induced receptor signaling through the EGF, PDGF, CSF-1 and ERBB2 receptors (Hosking et al. 2007). Mutations in the beta-catenin gene (CTNNB1), lead to aberrant immunohistochemical expression of beta-catenin, and this represents a key mechanism of WNT/beta-catenin pathway alteration in ovarian cancer (Angelico et al. 2021). Beta-catenin and AQP1 are co-expressed in a sub-group of ovarian tumors and play important roles in carcinogenesis (Angelico et al. 2021).

p120 catenin recruits human papillomavirus (HPV) to the transmembrane protease, gamma-secretase, to promote virus infection (Harwood et al. 2020). During internalization and trafficking, HPV moves from the cell surface to the endosome where γ-secretase promotes insertion of the viral L2 capsid protein into the endosomal membrane. Protrusion of L2 through the endosomal membrane into the cytosol allows the recruitment of cytosolic host factors that target the virus to the Golgi, en route for productive infection. Cytosolic p120 catenin, likely via an unidentified transmembrane protein, interacts with HPV at early time-points during viral internalization and trafficking. In the endosome, p120 is not required for low pH-dependent disassembly of the HPV L1 capsid protein from the incoming virion. Rather, p120 is required for HPV to interact with gamma-secretase - an interaction that ensures the virus is transported along a productive route (Harwood et al. 2020).